Pathway figure: The mechanisms involved in the maintenance of b[Ca2+]i
Paper: Maintenance of intracellular Ca2+ basal concentration in airway smooth muscle (Review). Jorge Reyes-García, et al. Int J Mol Med. 2018 Dec;42(6):2998-3008. PMC6202086, Figure 4
Candidate Homo sapiens genes, from OCR of the figure and alias matching: TRPC3, RYR2, SAMD9L, ITPR1

Caption: Schematic representation of the mechanisms involved in the maintenance of b[Ca2+]i. Membranal Ca2+ channels, such as L-VDCC, T-VDCC and TRPC3, appear to be constitutively active under basal conditions through different signaling pathways. The two types of voltage-dependent Ca2+ channel may be modulated by phosphorylation processes mediated by mitogen-activated protein kinase ERK1/2 signaling. This signaling pathway can be activated by GPCRs through the αq subunit when the endogenous ligand is present under basal conditions (i.e., acetylcholine, histamine, leukotrienes, etc.). It may also be stimulated when RTKs are occupied by the appropriate ligand (cytokines, growth factors, etc.). ERK1/2 phosphorylates L-VDCC on Ser496 of the β2 subunit and Ser1928 of the α1 subunit, decreasing or increasing the channel activity, respectively, enabling it to switch between an open and closed state. T-VDCC is probably also phosphorylated by ERK1/2, but further research is needed to identify the phosphorylation sites (see ). TRPC3 is directly activated by DAG and IP3 arising from PLCβ or PLCγ, the first coupled to the αq subunit of GPCR, and the second to RTKs. Constitutive IP3 production induces SR-Ca2+ release through ITPR1. This Ca2+ induces Ca2+-induced Ca2+ release through the RyR2 (designated as Ca2+ ‘sparks’). Finally, [Ca2+]i is efficiently regulated by the SERCA2b and PMCA1 or PMCA4. L-VDCC, L-type voltage-dependent channel; T-VDCC, T-type voltage dependent Ca2+ channel; TRPC3, transient receptor potential canonical-3; ERK1/2, extracellular-signal-regulated kinase 1/2; GPCR, G-protein-coupled receptor; RTK, receptor tyrosine kinase; DAG, diacylglycerol; IP3, inositol 1,4,5-trisphosphate; PLC, phospholipase C; SR, sarcoplasmic reticulum; ITPR, IP3 receptor; RyR, ryanodine receptor; SERCA, sarcoplasmic reticulum Ca2+-ATPase; PMCA, plasmalemmal Ca2+-ATPase.
